Causal activity model. Organism: Saccharomyces cerevisiae S288C.

1. threonine deaminase activity, enabled by CHA1 [automatically integrated combinatorial: GO_REF:0000123]
   water + L-threonine zwitterion => water + ammonia + 2-oxobutanoate [GO_REF:0000123]
   occurs in: cytosol [GO_REF:0000123]
   part of: L-threonine catabolic process [GO_REF:0000123]
   provides input for step 5 (CYS3 cystathionine gamma-lyase activity) [automatically integrated combinatorial: GO_REF:0000123]

2. 
   2-oxobutanoate + coenzyme A(4-) => formate + propionyl-CoA(4-) [GO_REF:0000123]
   occurs in: cytosol [GO_REF:0000123]
   part of: L-threonine catabolic process [GO_REF:0000123]

3. 
   hydrogenphosphate + propionyl-CoA(4-) => coenzyme A(4-) + propanoyl phosphate(2-) [GO_REF:0000123]
   occurs in: cytosol [GO_REF:0000123]
   part of: L-threonine catabolic process [GO_REF:0000123]

4. propionate kinase activity
   ADP(3-) + propanoyl phosphate(2-) => propionate + ATP(4-) [GO_REF:0000123]
   occurs in: cytosol [GO_REF:0000123]
   part of: L-threonine catabolic process [GO_REF:0000123]

5. cystathionine gamma-lyase activity, enabled by CYS3 [automatically integrated combinatorial: GO_REF:0000123]
   ammonia + 2-oxobutanoate + L-cysteine zwitterion => water + L-cystathionine dizwitterion [GO_REF:0000123]
   occurs in: cytosol [GO_REF:0000123]
   part of: L-threonine catabolic process [GO_REF:0000123]

6. L-threonine 3-dehydrogenase activity
   NAD(1-) + L-threonine zwitterion => hydron + NADH(2-) + L-2-amino-3-oxobutanoic acid zwitterion [GO_REF:0000123]
   occurs in: cytosol [GO_REF:0000123]
   part of: L-threonine catabolic process [GO_REF:0000123]

7. 
   hydron + L-2-amino-3-oxobutanoic acid zwitterion => carbon dioxide + ammonioacetone [GO_REF:0000123]
   occurs in: cytosol [GO_REF:0000123]
   part of: L-threonine catabolic process [GO_REF:0000123]

8. (R)-aminopropanol dehydrogenase activity
   hydron + NADH(2-) + ammonioacetone => (2R)-2-hydroxypropylammonium + NAD(1-) [GO_REF:0000123]
   occurs in: cytosol [GO_REF:0000123]
   part of: L-threonine catabolic process [GO_REF:0000123]

9. 
   water + dioxygen + ammonioacetone => hydrogen peroxide + methylglyoxal + ammonium [GO_REF:0000123]
   occurs in: cytosol [GO_REF:0000123]
   part of: L-threonine catabolic process [GO_REF:0000123]

10. 
   hydron + 2-oxobutanoate + ammonium + succinate(2-) => water + O-succinyl-L-homoserinate(1-) [GO_REF:0000123]
   occurs in: cytosol [GO_REF:0000123]
   part of: L-threonine catabolic process [GO_REF:0000123]

11. 
   2-oxobutanoate + ammonium => L-homoserine zwitterion [GO_REF:0000123]
   occurs in: cytosol [GO_REF:0000123]
   part of: L-threonine catabolic process [GO_REF:0000123]

12. glycine C-acetyltransferase activity
   coenzyme A(4-) + L-2-amino-3-oxobutanoic acid zwitterion => acetyl-CoA(4-) + glycine zwitterion [GO_REF:0000123]
   occurs in: cytosol [GO_REF:0000123]
   part of: L-threonine catabolic process [GO_REF:0000123]

Gene products: CHA1, CYS3

Model: threonine degradation